Reaction: H+ + NADPH + 1,2-Dideoxy-D-hexulose 6-phosphate <-> NADP+ + 2-C-Ethyl-D-erythritol 4-phosphate (SABIO-RK)
MetaNetX Reaction: MNXR133293

Escherichia coli: 1-deoxy-D-xylulose-5-phosphate reductoisomerase (EC 1.1.1.267), dxr (P45568). Source: Mechanistic studies with 2-C-methyl-D-erythritol 4-phosphate synthase from Escherichia coli (PMID 15938625).
  H+ + 1,2-Dideoxy-D-hexulose 6-phosphate + NADPH => 2-C-Ethyl-D-erythritol 4-phosphate + NADP+; rate law Stopped-flow; recombinant; pH 7.6, 37 °C; kcat/Km(1,2-Dideoxy-D-hexulose 6-phosphate) 58.33 M^-1 s^-1, concentration(unknown compound) 5e-05 M, concentration(NADPH) 2e-05 M, kcat 0.08833 ± 0.003333 s^-1, concentration(1,2-Dideoxy-D-hexulose 6-phosphate) 0 to 0.005 M, Km(1,2-Dideoxy-D-hexulose 6-phosphate) 0.0015 ± 0.0001 M